Reactions with no subsystem in Rhodotorula toruloides (part 6 of 20)
Subsystem of rhto, a genome-scale metabolic model of Rhodotorula toruloides. It holds 2946 reactions and 324 genes.

810. PA phosphatase (1-18:0, 2-18:2), ER membrane (t_0217)
   phosphatidate (1-18:0, 2-18:2) + H2O => diglyceride (1-18:0, 2-18:2) + phosphate  (endoplasmic reticulum membrane)
   Genes: RHTO_04894

811. diacylglycerol acyltransferase (1-18:0, 2-18:2, 3-16:0), ER membrane (t_0235)
   diglyceride (1-18:0, 2-18:2) + palmitoyl-CoA => triglyceride (1-18:0, 2-18:2, 3-16:0) + CoA  (endoplasmic reticulum membrane)
   Genes: RHTO_00726 or RHTO_01962

812. diacylglycerol acyltransferase (1-18:0, 2-18:2, 3-18:0), ER membrane (t_0243)
   diglyceride (1-18:0, 2-18:2) + stearoyl-CoA => triglyceride (1-18:0, 2-18:2, 3-18:0) + CoA  (endoplasmic reticulum membrane)
   Genes: RHTO_00726 or RHTO_01962

813. DAG kinase (1-18:0, 2-18:2), ER membrane (t_0419)
   diglyceride (1-18:0, 2-18:2) + CTP => phosphatidate (1-18:0, 2-18:2) + H+ + CDP  (endoplasmic reticulum membrane)
   Genes: RHTO_06970

814. CDP-diacylglycerol syntase (1-18:0, 2-18:2), ER membrane (t_0288)
   phosphatidate (1-18:0, 2-18:2) + H+ + CTP <=> CDP-diacylglycerol (1-18:0, 2-18:2, 3-16:0) + diphosphate  (endoplasmic reticulum membrane)
   Genes: RHTO_01718

815. CDP-diacylglycerol syntase (1-18:0, 2-18:2), ER membrane (t_0298)
   phosphatidate (1-18:0, 2-18:2) + H+ + CTP <=> CDP-diacylglycerol (1-18:0, 2-18:2, 3-18:0) + diphosphate  (endoplasmic reticulum membrane)
   Genes: RHTO_01718

816. phosphatidate (1-18:0, 2-18:2) transport, lipid particle-ER membrane (t_1209)
   phosphatidate (1-18:0, 2-18:2) [lipid particle] <=> phosphatidate (1-18:0, 2-18:2) [endoplasmic reticulum membrane]

817. phosphatidate (1-18:0, 2-18:2) transport, ER membrane-mitochondrial membrane (t_1220)
   phosphatidate (1-18:0, 2-18:2) [endoplasmic reticulum membrane] <=> phosphatidate (1-18:0, 2-18:2) [mitochondrial membrane]

818. phosphatidate (1-18:0, 2-18:2) transport, ER membrane-Golgi membrane (t_1265)
   phosphatidate (1-18:0, 2-18:2) [endoplasmic reticulum membrane] <=> phosphatidate (1-18:0, 2-18:2) [Golgi membrane]

819. phosphatidate (1-18:0, 2-18:2) transport, ER membrane-vacuolar membrane (t_1301)
   phosphatidate (1-18:0, 2-18:2) [endoplasmic reticulum membrane] <=> phosphatidate (1-18:0, 2-18:2) [vacuolar membrane]

820. PA phosphatase (1-18:0, 2-18:2), vacuolar membrane (t_0226)
   phosphatidate (1-18:0, 2-18:2) + H2O => diglyceride (1-18:0, 2-18:2) + phosphate  (vacuolar membrane)
   Genes: RHTO_06122

821. phosphatidate (1-18:0, 2-18:2) transport, cell envelope-ER membrane (t_1382)
   phosphatidate (1-18:0, 2-18:2) [cell envelope] <=> phosphatidate (1-18:0, 2-18:2) [endoplasmic reticulum membrane]

822. ethanolaminephosphotransferase (1-18:0, 2-18:2), ER membrane (t_0428)
   diglyceride (1-18:0, 2-18:2) + CDP-ethanolamine => phosphatidylethanolamine (1-18:0, 2-18:2) + H+ + CMP  (endoplasmic reticulum membrane)
   Genes: RHTO_06571

823. PE methyltransferase (1-18:0, 2-18:2), ER membrane (t_0392)
   phosphatidylethanolamine (1-18:0, 2-18:2) + S-adenosyl-L-methionine => phosphatidyl-N-methylethanolamine (1-18:0, 2-18:2) + H+ + S-adenosyl-L-homocysteine  (endoplasmic reticulum membrane)
   Genes: RHTO_03783

824. phosphatidyl-N-methylethanolamine methyltransferase (1-18:0, 2-18:2), ER membrane (t_0401)
   phosphatidyl-N-methylethanolamine (1-18:0, 2-18:2) + S-adenosyl-L-methionine => phosphatidyl-N,N-dimethylethanolamine (1-18:0, 2-18:2) + H+ + S-adenosyl-L-homocysteine  (endoplasmic reticulum membrane)
   Genes: RHTO_03783

825. phosphatidyl-N,N-dimethylethanolamine methyltransferase (1-18:0, 2-18:2), ER membrane (t_0410)
   phosphatidyl-N,N-dimethylethanolamine (1-18:0, 2-18:2) + S-adenosyl-L-methionine => phosphatidylcholine (1-18:0, 2-18:2) + H+ + S-adenosyl-L-homocysteine  (endoplasmic reticulum membrane)
   Genes: RHTO_03783

826. PC phospholipase B (1-18:0, 2-18:2), ER membrane (t_0797)
   phosphatidylcholine (1-18:0, 2-18:2) + H2O => linoleate + H+ + 1-acylglycerophosphocholine (18:0)  (endoplasmic reticulum membrane)
   Genes: RHTO_01001

827. phosphatidylcholine (1-18:0, 2-18:2) transport, ER membrane-lipid particle (t_1187)
   phosphatidylcholine (1-18:0, 2-18:2) [endoplasmic reticulum membrane] <=> phosphatidylcholine (1-18:0, 2-18:2) [lipid particle]

828. phosphatidylcholine (1-18:0, 2-18:2) transport, ER membrane-mitochondrial membrane (t_1247)
   phosphatidylcholine (1-18:0, 2-18:2) [endoplasmic reticulum membrane] <=> phosphatidylcholine (1-18:0, 2-18:2) [mitochondrial membrane]

829. phosphatidylcholine (1-18:0, 2-18:2) transport, ER membrane-cell envelope (t_1355)
   phosphatidylcholine (1-18:0, 2-18:2) [endoplasmic reticulum membrane] <=> phosphatidylcholine (1-18:0, 2-18:2) [cell envelope]

830. PC phospholipase B (1-18:0, 2-18:2), cell envelope (t_0806)
   phosphatidylcholine (1-18:0, 2-18:2) + H2O => linoleate + H+ + 1-acylglycerophosphocholine (18:0)  (cell envelope)
   Genes: RHTO_04785

831. PC phospholipase D (1-18:0, 2-18:2), cell envelope (t_0870)
   phosphatidylcholine (1-18:0, 2-18:2) + H2O => phosphatidate (1-18:0, 2-18:2) + choline + H+  (cell envelope)
   Genes: RHTO_04526 or RHTO_05769

832. phosphatidylethanolamine (1-18:0, 2-18:2) transport, mitochondrial membrane-ER membrane (t_1238)
   phosphatidylethanolamine (1-18:0, 2-18:2) [mitochondrial membrane] <=> phosphatidylethanolamine (1-18:0, 2-18:2) [endoplasmic reticulum membrane]

833. phosphatidylethanolamine (1-18:0, 2-18:2) transport, Golgi membrane-ER membrane (t_1292)
   phosphatidylethanolamine (1-18:0, 2-18:2) [Golgi membrane] <=> phosphatidylethanolamine (1-18:0, 2-18:2) [endoplasmic reticulum membrane]

834. phosphatidylethanolamine (1-18:0, 2-18:2) transport, vacuolar membrane-ER membrane (t_1328)
   phosphatidylethanolamine (1-18:0, 2-18:2) [vacuolar membrane] <=> phosphatidylethanolamine (1-18:0, 2-18:2) [endoplasmic reticulum membrane]

835. phosphatidylethanolamine (1-18:0, 2-18:2) transport, ER membrane-cell envelope (t_1364)
   phosphatidylethanolamine (1-18:0, 2-18:2) [endoplasmic reticulum membrane] <=> phosphatidylethanolamine (1-18:0, 2-18:2) [cell envelope]

836. PE phospholipase B (1-18:0, 2-18:2), cell envelope (t_0819)
   phosphatidylethanolamine (1-18:0, 2-18:2) + H2O => linoleate + H+ + 1-acylglycerophosphoethanolamine (18:0)  (cell envelope)
   Genes: RHTO_04785

837. cholinephosphotransferase (1-18:0, 2-18:2), ER membrane (t_0437)
   diglyceride (1-18:0, 2-18:2) + CDP-choline => phosphatidylcholine (1-18:0, 2-18:2) + H+ + CMP  (endoplasmic reticulum membrane)
   Genes: RHTO_00276

838. diglyceride (1-18:0, 2-18:2) transport, ER membrane-Golgi membrane (t_1256)
   diglyceride (1-18:0, 2-18:2) [endoplasmic reticulum membrane] <=> diglyceride (1-18:0, 2-18:2) [Golgi membrane]

839. phosphatidylcholine (1-18:3, 2-18:2) transport, ER membrane-lipid particle (t_1189)
   phosphatidylcholine (1-18:3, 2-18:2) [endoplasmic reticulum membrane] <=> phosphatidylcholine (1-18:3, 2-18:2) [lipid particle]

840. phosphatidylcholine (1-18:3, 2-18:2) transport, ER membrane-mitochondrial membrane (t_1249)
   phosphatidylcholine (1-18:3, 2-18:2) [endoplasmic reticulum membrane] <=> phosphatidylcholine (1-18:3, 2-18:2) [mitochondrial membrane]

841. phosphatidylcholine (1-18:3, 2-18:2) transport, ER membrane-cell envelope (t_1357)
   phosphatidylcholine (1-18:3, 2-18:2) [endoplasmic reticulum membrane] <=> phosphatidylcholine (1-18:3, 2-18:2) [cell envelope]

842. PC phospholipase B (1-18:3, 2-18:2), cell envelope (t_0808)
   phosphatidylcholine (1-18:3, 2-18:2) + H2O => 1-acylglycerophosphocholine (18:3) + linoleate + H+  (cell envelope)
   Genes: RHTO_04785

843. PC phospholipase D (1-18:3, 2-18:2), cell envelope (t_0872)
   phosphatidylcholine (1-18:3, 2-18:2) + H2O => phosphatidate (1-18:3, 2-18:2) + choline + H+  (cell envelope)
   Genes: RHTO_04526 or RHTO_05769

844. phosphatidylethanolamine (1-18:3, 2-18:2) transport, mitochondrial membrane-ER membrane (t_1240)
   phosphatidylethanolamine (1-18:3, 2-18:2) [mitochondrial membrane] <=> phosphatidylethanolamine (1-18:3, 2-18:2) [endoplasmic reticulum membrane]

845. phosphatidylethanolamine (1-18:3, 2-18:2) transport, Golgi membrane-ER membrane (t_1294)
   phosphatidylethanolamine (1-18:3, 2-18:2) [Golgi membrane] <=> phosphatidylethanolamine (1-18:3, 2-18:2) [endoplasmic reticulum membrane]

846. phosphatidylethanolamine (1-18:3, 2-18:2) transport, vacuolar membrane-ER membrane (t_1330)
   phosphatidylethanolamine (1-18:3, 2-18:2) [vacuolar membrane] <=> phosphatidylethanolamine (1-18:3, 2-18:2) [endoplasmic reticulum membrane]

847. phosphatidylethanolamine (1-18:3, 2-18:2) transport, ER membrane-cell envelope (t_1366)
   phosphatidylethanolamine (1-18:3, 2-18:2) [endoplasmic reticulum membrane] <=> phosphatidylethanolamine (1-18:3, 2-18:2) [cell envelope]

848. PE phospholipase B (1-18:3, 2-18:2), cell envelope (t_0821)
   phosphatidylethanolamine (1-18:3, 2-18:2) + H2O => linoleate + 1-acylglycerophosphoethanolamine (18:3) + H+  (cell envelope)
   Genes: RHTO_04785

849. cholinephosphotransferase (1-18:3, 2-18:2), ER membrane (t_0439)
   diglyceride (1-18:3, 2-18:2) + CDP-choline => phosphatidylcholine (1-18:3, 2-18:2) + H+ + CMP  (endoplasmic reticulum membrane)
   Genes: RHTO_00276

850. diglyceride (1-18:3, 2-18:2) transport, ER membrane-Golgi membrane (t_1258)
   diglyceride (1-18:3, 2-18:2) [endoplasmic reticulum membrane] <=> diglyceride (1-18:3, 2-18:2) [Golgi membrane]

851. diacylglycerol acyltransferase (1-18:3, 2-18:1, 3-18:1), ER membrane (t_0249)
   diglyceride (1-18:3, 2-18:1) + oleoyl-CoA => triglyceride (1-18:3, 2-18:1, 3-18:1) + CoA  (endoplasmic reticulum membrane)
   Genes: RHTO_00726 or RHTO_01962

852. DAG kinase (1-18:3, 2-18:1), ER membrane (t_0417)
   diglyceride (1-18:3, 2-18:1) + CTP => phosphatidate (1-18:3, 2-18:1) + H+ + CDP  (endoplasmic reticulum membrane)
   Genes: RHTO_06970

853. ethanolaminephosphotransferase (1-18:3, 2-18:1), ER membrane (t_0426)
   diglyceride (1-18:3, 2-18:1) + CDP-ethanolamine => phosphatidylethanolamine (1-18:3, 2-18:1) + H+ + CMP  (endoplasmic reticulum membrane)
   Genes: RHTO_06571

854. PE methyltransferase (1-18:3, 2-18:1), ER membrane (t_0390)
   phosphatidylethanolamine (1-18:3, 2-18:1) + S-adenosyl-L-methionine => phosphatidyl-N-methylethanolamine (1-18:3, 2-18:1) + H+ + S-adenosyl-L-homocysteine  (endoplasmic reticulum membrane)
   Genes: RHTO_03783

855. phosphatidyl-N-methylethanolamine methyltransferase (1-18:3, 2-18:1), ER membrane (t_0399)
   phosphatidyl-N-methylethanolamine (1-18:3, 2-18:1) + S-adenosyl-L-methionine => phosphatidyl-N,N-dimethylethanolamine (1-18:3, 2-18:1) + H+ + S-adenosyl-L-homocysteine  (endoplasmic reticulum membrane)
   Genes: RHTO_03783

856. phosphatidyl-N,N-dimethylethanolamine methyltransferase (1-18:3, 2-18:1), ER membrane (t_0408)
   phosphatidyl-N,N-dimethylethanolamine (1-18:3, 2-18:1) + S-adenosyl-L-methionine => phosphatidylcholine (1-18:3, 2-18:1) + H+ + S-adenosyl-L-homocysteine  (endoplasmic reticulum membrane)
   Genes: RHTO_03783

857. PC phospholipase B (1-18:3, 2-18:1), ER membrane (t_0795)
   phosphatidylcholine (1-18:3, 2-18:1) + H2O => 1-acylglycerophosphocholine (18:3) + H+ + oleate  (endoplasmic reticulum membrane)
   Genes: RHTO_01001

858. oleate transport, cytoplasm-ER membrane (r_3513)
   oleate [cytoplasm] <=> oleate [endoplasmic reticulum membrane]
   Note: Modeling reaction required for intercellular transport, gene unknown

859. phosphatidylcholine (1-18:3, 2-18:1) transport, ER membrane-lipid particle (t_1185)
   phosphatidylcholine (1-18:3, 2-18:1) [endoplasmic reticulum membrane] <=> phosphatidylcholine (1-18:3, 2-18:1) [lipid particle]

860. phosphatidylcholine (1-18:3, 2-18:1) transport, ER membrane-mitochondrial membrane (t_1245)
   phosphatidylcholine (1-18:3, 2-18:1) [endoplasmic reticulum membrane] <=> phosphatidylcholine (1-18:3, 2-18:1) [mitochondrial membrane]

861. phosphatidylcholine (1-18:3, 2-18:1) transport, ER membrane-cell envelope (t_1353)
   phosphatidylcholine (1-18:3, 2-18:1) [endoplasmic reticulum membrane] <=> phosphatidylcholine (1-18:3, 2-18:1) [cell envelope]

862. PC phospholipase B (1-18:3, 2-18:1), cell envelope (t_0804)
   phosphatidylcholine (1-18:3, 2-18:1) + H2O => 1-acylglycerophosphocholine (18:3) + H+ + oleate  (cell envelope)
   Genes: RHTO_04785

863. oleate transport, cell envelope-cytoplasm (r_3611)
   oleate [cell envelope] <=> oleate [cytoplasm]
   Note: Modeling reaction required for intercellular transport, gene unknown

864. octadecenoate (n-C18:1) transport (r_2192)
   oleate [extracellular] <=> oleate [cytoplasm]
   Note: Modeling reaction required for intercellular transport, gene unknown

865. octadecenoate (n-C18:1) transport, cytoplasm-peroxisome (r_2231)
   oleate [cytoplasm] <=> oleate [peroxisome]
   Note: Modeling reaction required for intercellular transport, gene unknown

866. oleate [cytoplasm] SLIME rxn (r_3978)
   oleate => 0.28146 fatty acid backbone + 0.28247 C18:1 chain  (cytoplasm)
   Note: SLIME reaction

867. PC phospholipase D (1-18:3, 2-18:1), cell envelope (t_0868)
   phosphatidylcholine (1-18:3, 2-18:1) + H2O => phosphatidate (1-18:3, 2-18:1) + choline + H+  (cell envelope)
   Genes: RHTO_04526 or RHTO_05769

868. phosphatidylethanolamine (1-18:3, 2-18:1) transport, mitochondrial membrane-ER membrane (t_1236)
   phosphatidylethanolamine (1-18:3, 2-18:1) [mitochondrial membrane] <=> phosphatidylethanolamine (1-18:3, 2-18:1) [endoplasmic reticulum membrane]

869. phosphatidylethanolamine (1-18:3, 2-18:1) transport, Golgi membrane-ER membrane (t_1290)
   phosphatidylethanolamine (1-18:3, 2-18:1) [Golgi membrane] <=> phosphatidylethanolamine (1-18:3, 2-18:1) [endoplasmic reticulum membrane]

870. phosphatidylethanolamine (1-18:3, 2-18:1) transport, vacuolar membrane-ER membrane (t_1326)
   phosphatidylethanolamine (1-18:3, 2-18:1) [vacuolar membrane] <=> phosphatidylethanolamine (1-18:3, 2-18:1) [endoplasmic reticulum membrane]

871. phosphatidylethanolamine (1-18:3, 2-18:1) transport, ER membrane-cell envelope (t_1362)
   phosphatidylethanolamine (1-18:3, 2-18:1) [endoplasmic reticulum membrane] <=> phosphatidylethanolamine (1-18:3, 2-18:1) [cell envelope]

872. PE phospholipase B (1-18:3, 2-18:1), cell envelope (t_0817)
   phosphatidylethanolamine (1-18:3, 2-18:1) + H2O => 1-acylglycerophosphoethanolamine (18:3) + H+ + oleate  (cell envelope)
   Genes: RHTO_04785

873. cholinephosphotransferase (1-18:3, 2-18:1), ER membrane (t_0435)
   diglyceride (1-18:3, 2-18:1) + CDP-choline => phosphatidylcholine (1-18:3, 2-18:1) + H+ + CMP  (endoplasmic reticulum membrane)
   Genes: RHTO_00276

874. diglyceride (1-18:3, 2-18:1) transport, ER membrane-Golgi membrane (t_1254)
   diglyceride (1-18:3, 2-18:1) [endoplasmic reticulum membrane] <=> diglyceride (1-18:3, 2-18:1) [Golgi membrane]

875. 1-acyl-sn-glycerol-3-phosphate acyltransferase (1-18:3, 2-18:2), lipid particle (t_0210)
   linoleoyl-CoA + 1-acyl-sn-glycerol 3-phosphate (18:3) => phosphatidate (1-18:3, 2-18:2) + CoA  (lipid particle)
   Genes: RHTO_06718

876. 1-acyl-sn-glycerol-3-phosphate acyltransferase (1-18:3, 2-18:3), lipid particle (t_0213)
   linolenoyl-CoA + 1-acyl-sn-glycerol 3-phosphate (18:3) => phosphatidate (1-18:3, 2-18:3) + CoA  (lipid particle)
   Genes: RHTO_06718

877. dihydroxyacetone phosphate acyltransferase (18:3), lipid particle (t_0191)
   linolenoyl-CoA + dihydroxyacetone phosphate => acylglycerone phosphate (18:3) + CoA  (lipid particle)
   Genes: RHTO_04314

878. acyl dhap reductase (18:3), lipid particle (t_0195)
   acylglycerone phosphate (18:3) + H+ + NADPH => 1-acyl-sn-glycerol 3-phosphate (18:3) + NADP+  (lipid particle)
   Genes: RHTO_03193

879. 1-acyl-sn-glycerol-3-phosphate acyltransferase (1-16:0, 2-18:3), lipid particle (t_0211)
   linolenoyl-CoA + 1-acyl-sn-glycerol 3-phosphate (16:0) => phosphatidate (1-16:0, 2-18:3) + CoA  (lipid particle)
   Genes: RHTO_06718

880. 1-acyl-sn-glycerol-3-phosphate acyltransferase (1-18:0, 2-18:3), lipid particle (t_0212)
   linolenoyl-CoA + 1-acyl-sn-glycerol 3-phosphate (18:0) => phosphatidate (1-18:0, 2-18:3) + CoA  (lipid particle)
   Genes: RHTO_06718

881. diglyceride (1-16:0, 2-18:3) transport, cytoplasm-lipid particle (t_1100)
   diglyceride (1-16:0, 2-18:3) [cytoplasm] <=> diglyceride (1-16:0, 2-18:3) [lipid particle]

882. diacylglycerol acyltransferase (1-18:2, 2-18:1, 3-18:0), ER membrane (t_0241)
   diglyceride (1-18:2, 2-18:1) + stearoyl-CoA => triglyceride (1-18:2, 2-18:1, 3-18:0) + CoA  (endoplasmic reticulum membrane)
   Genes: RHTO_00726 or RHTO_01962

883. diacylglycerol acyltransferase (1-18:2, 2-18:1, 3-18:1), ER membrane (t_0248)
   diglyceride (1-18:2, 2-18:1) + oleoyl-CoA => triglyceride (1-18:2, 2-18:1, 3-18:1) + CoA  (endoplasmic reticulum membrane)
   Genes: RHTO_00726 or RHTO_01962

884. DAG kinase (1-18:2, 2-18:1), ER membrane (t_0416)
   diglyceride (1-18:2, 2-18:1) + CTP => phosphatidate (1-18:2, 2-18:1) + H+ + CDP  (endoplasmic reticulum membrane)
   Genes: RHTO_06970

885. ethanolaminephosphotransferase (1-18:2, 2-18:1), ER membrane (t_0425)
   diglyceride (1-18:2, 2-18:1) + CDP-ethanolamine => phosphatidylethanolamine (1-18:2, 2-18:1) + H+ + CMP  (endoplasmic reticulum membrane)
   Genes: RHTO_06571

886. phosphatidylethanolamine (1-18:2, 2-18:1) transport, Golgi membrane-ER membrane (t_1289)
   phosphatidylethanolamine (1-18:2, 2-18:1) [Golgi membrane] <=> phosphatidylethanolamine (1-18:2, 2-18:1) [endoplasmic reticulum membrane]

887. phosphatidylethanolamine (1-18:2, 2-18:1) transport, vacuolar membrane-ER membrane (t_1325)
   phosphatidylethanolamine (1-18:2, 2-18:1) [vacuolar membrane] <=> phosphatidylethanolamine (1-18:2, 2-18:1) [endoplasmic reticulum membrane]

888. phosphatidylethanolamine (1-18:2, 2-18:1) transport, ER membrane-cell envelope (t_1361)
   phosphatidylethanolamine (1-18:2, 2-18:1) [endoplasmic reticulum membrane] <=> phosphatidylethanolamine (1-18:2, 2-18:1) [cell envelope]

889. PE phospholipase B (1-18:2, 2-18:1), cell envelope (t_0816)
   phosphatidylethanolamine (1-18:2, 2-18:1) + H2O => 1-acylglycerophosphoethanolamine (18:2) + H+ + oleate  (cell envelope)
   Genes: RHTO_04785

890. cholinephosphotransferase (1-18:2, 2-18:1), ER membrane (t_0434)
   diglyceride (1-18:2, 2-18:1) + CDP-choline => phosphatidylcholine (1-18:2, 2-18:1) + H+ + CMP  (endoplasmic reticulum membrane)
   Genes: RHTO_00276

891. PC phospholipase B (1-18:2, 2-18:1), ER membrane (t_0794)
   phosphatidylcholine (1-18:2, 2-18:1) + H2O => 1-acylglycerophosphocholine (18:2) + H+ + oleate  (endoplasmic reticulum membrane)
   Genes: RHTO_01001

892. phosphatidylcholine (1-18:2, 2-18:1) transport, ER membrane-lipid particle (t_1184)
   phosphatidylcholine (1-18:2, 2-18:1) [endoplasmic reticulum membrane] <=> phosphatidylcholine (1-18:2, 2-18:1) [lipid particle]

893. phosphatidylcholine (1-18:2, 2-18:1) transport, ER membrane-mitochondrial membrane (t_1244)
   phosphatidylcholine (1-18:2, 2-18:1) [endoplasmic reticulum membrane] <=> phosphatidylcholine (1-18:2, 2-18:1) [mitochondrial membrane]

894. phosphatidylcholine (1-18:2, 2-18:1) transport, ER membrane-cell envelope (t_1352)
   phosphatidylcholine (1-18:2, 2-18:1) [endoplasmic reticulum membrane] <=> phosphatidylcholine (1-18:2, 2-18:1) [cell envelope]

895. PC phospholipase B (1-18:2, 2-18:1), cell envelope (t_0803)
   phosphatidylcholine (1-18:2, 2-18:1) + H2O => 1-acylglycerophosphocholine (18:2) + H+ + oleate  (cell envelope)
   Genes: RHTO_04785

896. PC phospholipase D (1-18:2, 2-18:1), cell envelope (t_0867)
   phosphatidylcholine (1-18:2, 2-18:1) + H2O => phosphatidate (1-18:2, 2-18:1) + choline + H+  (cell envelope)
   Genes: RHTO_04526 or RHTO_05769

897. diglyceride (1-18:2, 2-18:1) transport, ER membrane-Golgi membrane (t_1253)
   diglyceride (1-18:2, 2-18:1) [endoplasmic reticulum membrane] <=> diglyceride (1-18:2, 2-18:1) [Golgi membrane]

898. 1-acyl-sn-glycerol-3-phosphate acyltransferase (1-18:2, 2-18:2), lipid particle (t_0209)
   linoleoyl-CoA + 1-acyl-sn-glycerol 3-phosphate (18:2) => phosphatidate (1-18:2, 2-18:2) + CoA  (lipid particle)
   Genes: RHTO_06718

899. dihydroxyacetone phosphate acyltransferase (18:2), lipid particle (t_0190)
   linoleoyl-CoA + dihydroxyacetone phosphate => acylglycerone phosphate (18:2) + CoA  (lipid particle)
   Genes: RHTO_04314

900. acyl dhap reductase (18:2), lipid particle (t_0194)
   acylglycerone phosphate (18:2) + H+ + NADPH => 1-acyl-sn-glycerol 3-phosphate (18:2) + NADP+  (lipid particle)
   Genes: RHTO_03193

901. 1-acyl-sn-glycerol-3-phosphate acyltransferase (1-16:0, 2-18:2), lipid particle (t_0207)
   linoleoyl-CoA + 1-acyl-sn-glycerol 3-phosphate (16:0) => phosphatidate (1-16:0, 2-18:2) + CoA  (lipid particle)
   Genes: RHTO_06718

902. 1-acyl-sn-glycerol-3-phosphate acyltransferase (1-18:0, 2-18:2), lipid particle (t_0208)
   linoleoyl-CoA + 1-acyl-sn-glycerol 3-phosphate (18:0) => phosphatidate (1-18:0, 2-18:2) + CoA  (lipid particle)
   Genes: RHTO_06718

903. phosphatidyl-L-serine (1-18:2, 2-18:1) transport, ER membrane-Golgi membrane (t_1280)
   phosphatidyl-L-serine (1-18:2, 2-18:1) [endoplasmic reticulum membrane] <=> phosphatidyl-L-serine (1-18:2, 2-18:1) [Golgi membrane]

904. PS decarboxylase (1-18:2, 2-18:1), Golgi membrane (t_0371)
   phosphatidyl-L-serine (1-18:2, 2-18:1) + H+ => phosphatidylethanolamine (1-18:2, 2-18:1) + CO2  (Golgi membrane)
   Genes: RHTO_01587 or RHTO_03399 or RHTO_07534

905. phosphatidyl-L-serine (1-18:2, 2-18:1) transport, ER membrane-vacuolar membrane (t_1316)
   phosphatidyl-L-serine (1-18:2, 2-18:1) [endoplasmic reticulum membrane] <=> phosphatidyl-L-serine (1-18:2, 2-18:1) [vacuolar membrane]

906. PS decarboxylase (1-18:2, 2-18:1), vacuolar membrane (t_0380)
   phosphatidyl-L-serine (1-18:2, 2-18:1) + H+ => phosphatidylethanolamine (1-18:2, 2-18:1) + CO2  (vacuolar membrane)
   Genes: RHTO_01587 or RHTO_03399 or RHTO_07534

907. phosphatidyl-L-serine (1-18:2, 2-18:1) transport, ER membrane-cell envelope (t_1370)
   phosphatidyl-L-serine (1-18:2, 2-18:1) [endoplasmic reticulum membrane] <=> phosphatidyl-L-serine (1-18:2, 2-18:1) [cell envelope]

908. PS phospholipase B (1-18:2, 2-18:1), cell envelope (t_0827)
   phosphatidyl-L-serine (1-18:2, 2-18:1) + H2O => 1-acylglycerophosphoserine (18:2) + H+ + oleate  (cell envelope)
   Genes: RHTO_04785

909. LPS phospholipase B (18:2), cell envelope (t_0836)
   1-acylglycerophosphoserine (18:2) + H2O => linoleate + H+ + sn-glycero-3-phosphoserine  (cell envelope)
   Genes: RHTO_04785

910. phosphatidyl-L-serine (1-18:2, 2-18:1) SLIME rxn (t_1455)
   phosphatidyl-L-serine (1-18:2, 2-18:1) [endoplasmic reticulum membrane] => 0.28044 C18:2 chain [cytoplasm] + 0.78602 phosphatidyl-L-serine backbone [endoplasmic reticulum membrane] + 0.28246 C18:1 chain [cytoplasm]

911. phosphatidyl-L-serine transport, ER membrane-cytoplasm (r_3987)
   phosphatidyl-L-serine backbone [endoplasmic reticulum membrane] <=> phosphatidyl-L-serine backbone [cytoplasm]
   Note: Modeling reaction required for intercellular transport, gene unknown

912. PS synthase (1-18:3, 2-18:1), ER membrane (t_0345)
   CDP-diacylglycerol (1-18:3, 2-18:1) + L-serine => phosphatidyl-L-serine (1-18:3, 2-18:1) + H+ + CMP  (endoplasmic reticulum membrane)
   Genes: RHTO_00574

913. phosphatidyl-L-serine (1-18:3, 2-18:1) transport, ER membrane-mitochondrial membrane (t_1227)
   phosphatidyl-L-serine (1-18:3, 2-18:1) [endoplasmic reticulum membrane] <=> phosphatidyl-L-serine (1-18:3, 2-18:1) [mitochondrial membrane]

914. PS decarboxylase (1-18:3, 2-18:1), mitochondrial membrane (t_0363)
   phosphatidyl-L-serine (1-18:3, 2-18:1) + H+ => phosphatidylethanolamine (1-18:3, 2-18:1) + CO2  (mitochondrial membrane)
   Genes: RHTO_07994

915. phosphatidyl-L-serine (1-18:3, 2-18:1) transport, ER membrane-Golgi membrane (t_1281)
   phosphatidyl-L-serine (1-18:3, 2-18:1) [endoplasmic reticulum membrane] <=> phosphatidyl-L-serine (1-18:3, 2-18:1) [Golgi membrane]

916. PS decarboxylase (1-18:3, 2-18:1), Golgi membrane (t_0372)
   phosphatidyl-L-serine (1-18:3, 2-18:1) + H+ => phosphatidylethanolamine (1-18:3, 2-18:1) + CO2  (Golgi membrane)
   Genes: RHTO_01587 or RHTO_03399 or RHTO_07534

917. phosphatidyl-L-serine (1-18:3, 2-18:1) transport, ER membrane-vacuolar membrane (t_1317)
   phosphatidyl-L-serine (1-18:3, 2-18:1) [endoplasmic reticulum membrane] <=> phosphatidyl-L-serine (1-18:3, 2-18:1) [vacuolar membrane]

918. PS decarboxylase (1-18:3, 2-18:1), vacuolar membrane (t_0381)
   phosphatidyl-L-serine (1-18:3, 2-18:1) + H+ => phosphatidylethanolamine (1-18:3, 2-18:1) + CO2  (vacuolar membrane)
   Genes: RHTO_01587 or RHTO_03399 or RHTO_07534

919. phosphatidyl-L-serine (1-18:3, 2-18:1) transport, ER membrane-cell envelope (t_1371)
   phosphatidyl-L-serine (1-18:3, 2-18:1) [endoplasmic reticulum membrane] <=> phosphatidyl-L-serine (1-18:3, 2-18:1) [cell envelope]

920. PS phospholipase B (1-18:3, 2-18:1), cell envelope (t_0828)
   phosphatidyl-L-serine (1-18:3, 2-18:1) + H2O => 1-acylglycerophosphoserine (18:3) + H+ + oleate  (cell envelope)
   Genes: RHTO_04785

921. LPS phospholipase B (18:3), cell envelope (t_0837)
   1-acylglycerophosphoserine (18:3) + H2O => linolenate + H+ + sn-glycero-3-phosphoserine  (cell envelope)
   Genes: RHTO_04785

922. phosphatidyl-L-serine (1-18:3, 2-18:1) SLIME rxn (t_1457)
   phosphatidyl-L-serine (1-18:3, 2-18:1) [endoplasmic reticulum membrane] => 0.27843 C18:3 chain [cytoplasm] + 0.78401 phosphatidyl-L-serine backbone [endoplasmic reticulum membrane] + 0.28246 C18:1 chain [cytoplasm]

923. PS synthase (1-16:0, 2-18:2), ER membrane (t_0346)
   CDP-diacylglycerol (1-16:0, 2-18:2) + L-serine => phosphatidyl-L-serine (1-16:0, 2-18:2) + H+ + CMP  (endoplasmic reticulum membrane)
   Genes: RHTO_00574

924. phosphatidyl-L-serine (1-16:0, 2-18:2) transport, ER membrane-mitochondrial membrane (t_1228)
   phosphatidyl-L-serine (1-16:0, 2-18:2) [endoplasmic reticulum membrane] <=> phosphatidyl-L-serine (1-16:0, 2-18:2) [mitochondrial membrane]

925. PS decarboxylase (1-16:0, 2-18:2), mitochondrial membrane (t_0364)
   phosphatidyl-L-serine (1-16:0, 2-18:2) + H+ => phosphatidylethanolamine (1-16:0, 2-18:2) + CO2  (mitochondrial membrane)
   Genes: RHTO_07994

926. phosphatidyl-L-serine (1-16:0, 2-18:2) transport, ER membrane-Golgi membrane (t_1282)
   phosphatidyl-L-serine (1-16:0, 2-18:2) [endoplasmic reticulum membrane] <=> phosphatidyl-L-serine (1-16:0, 2-18:2) [Golgi membrane]

927. PS decarboxylase (1-16:0, 2-18:2), Golgi membrane (t_0373)
   phosphatidyl-L-serine (1-16:0, 2-18:2) + H+ => phosphatidylethanolamine (1-16:0, 2-18:2) + CO2  (Golgi membrane)
   Genes: RHTO_01587 or RHTO_03399 or RHTO_07534

928. phosphatidyl-L-serine (1-16:0, 2-18:2) transport, ER membrane-vacuolar membrane (t_1318)
   phosphatidyl-L-serine (1-16:0, 2-18:2) [endoplasmic reticulum membrane] <=> phosphatidyl-L-serine (1-16:0, 2-18:2) [vacuolar membrane]

929. PS decarboxylase (1-16:0, 2-18:2), vacuolar membrane (t_0382)
   phosphatidyl-L-serine (1-16:0, 2-18:2) + H+ => phosphatidylethanolamine (1-16:0, 2-18:2) + CO2  (vacuolar membrane)
   Genes: RHTO_01587 or RHTO_03399 or RHTO_07534

930. phosphatidyl-L-serine (1-16:0, 2-18:2) transport, ER membrane-cell envelope (t_1372)
   phosphatidyl-L-serine (1-16:0, 2-18:2) [endoplasmic reticulum membrane] <=> phosphatidyl-L-serine (1-16:0, 2-18:2) [cell envelope]

931. PS phospholipase B (1-16:0, 2-18:2), cell envelope (t_0829)
   phosphatidyl-L-serine (1-16:0, 2-18:2) + H2O => linoleate + H+ + 1-acylglycerophosphoserine (16:0)  (cell envelope)
   Genes: RHTO_04785

932. phosphatidyl-L-serine (1-16:0, 2-18:2) SLIME rxn (t_1451)
   phosphatidyl-L-serine (1-16:0, 2-18:2) [endoplasmic reticulum membrane] => 0.28044 C18:2 chain [cytoplasm] + 0.75998 phosphatidyl-L-serine backbone [endoplasmic reticulum membrane] + 0.25642 C16:0 chain [cytoplasm]

933. PS synthase (1-18:0, 2-18:2), ER membrane (t_0347)
   CDP-diacylglycerol (1-18:0, 2-18:2) + L-serine => phosphatidyl-L-serine (1-18:0, 2-18:2) + H+ + CMP  (endoplasmic reticulum membrane)
   Genes: RHTO_00574

934. phosphatidyl-L-serine (1-18:0, 2-18:2) transport, ER membrane-mitochondrial membrane (t_1229)
   phosphatidyl-L-serine (1-18:0, 2-18:2) [endoplasmic reticulum membrane] <=> phosphatidyl-L-serine (1-18:0, 2-18:2) [mitochondrial membrane]

935. PS decarboxylase (1-18:0, 2-18:2), mitochondrial membrane (t_0365)
   phosphatidyl-L-serine (1-18:0, 2-18:2) + H+ => phosphatidylethanolamine (1-18:0, 2-18:2) + CO2  (mitochondrial membrane)
   Genes: RHTO_07994

936. phosphatidyl-L-serine (1-18:0, 2-18:2) transport, ER membrane-Golgi membrane (t_1283)
   phosphatidyl-L-serine (1-18:0, 2-18:2) [endoplasmic reticulum membrane] <=> phosphatidyl-L-serine (1-18:0, 2-18:2) [Golgi membrane]

937. PS decarboxylase (1-18:0, 2-18:2), Golgi membrane (t_0374)
   phosphatidyl-L-serine (1-18:0, 2-18:2) + H+ => phosphatidylethanolamine (1-18:0, 2-18:2) + CO2  (Golgi membrane)
   Genes: RHTO_01587 or RHTO_03399 or RHTO_07534

938. phosphatidyl-L-serine (1-18:0, 2-18:2) transport, ER membrane-vacuolar membrane (t_1319)
   phosphatidyl-L-serine (1-18:0, 2-18:2) [endoplasmic reticulum membrane] <=> phosphatidyl-L-serine (1-18:0, 2-18:2) [vacuolar membrane]

939. PS decarboxylase (1-18:0, 2-18:2), vacuolar membrane (t_0383)
   phosphatidyl-L-serine (1-18:0, 2-18:2) + H+ => phosphatidylethanolamine (1-18:0, 2-18:2) + CO2  (vacuolar membrane)
   Genes: RHTO_01587 or RHTO_03399 or RHTO_07534

940. phosphatidyl-L-serine (1-18:0, 2-18:2) transport, ER membrane-cell envelope (t_1373)
   phosphatidyl-L-serine (1-18:0, 2-18:2) [endoplasmic reticulum membrane] <=> phosphatidyl-L-serine (1-18:0, 2-18:2) [cell envelope]

941. PS phospholipase B (1-18:0, 2-18:2), cell envelope (t_0830)
   phosphatidyl-L-serine (1-18:0, 2-18:2) + H2O => linoleate + H+ + 1-acylglycerophosphoserine (18:0)  (cell envelope)
   Genes: RHTO_04785

942. phosphatidyl-L-serine (1-18:0, 2-18:2) SLIME rxn (t_1453)
   phosphatidyl-L-serine (1-18:0, 2-18:2) [endoplasmic reticulum membrane] => 0.28044 C18:2 chain [cytoplasm] + 0.78804 phosphatidyl-L-serine backbone [endoplasmic reticulum membrane] + 0.28448 C18:0 chain [cytoplasm]

943. PS synthase (1-18:2, 2-18:2), ER membrane (t_0348)
   CDP-diacylglycerol (1-18:2, 2-18:2) + L-serine => phosphatidyl-L-serine (1-18:2, 2-18:2) + H+ + CMP  (endoplasmic reticulum membrane)
   Genes: RHTO_00574

944. phosphatidyl-L-serine (1-18:2, 2-18:2) transport, ER membrane-mitochondrial membrane (t_1230)
   phosphatidyl-L-serine (1-18:2, 2-18:2) [endoplasmic reticulum membrane] <=> phosphatidyl-L-serine (1-18:2, 2-18:2) [mitochondrial membrane]

945. PS decarboxylase (1-18:2, 2-18:2), mitochondrial membrane (t_0366)
   phosphatidyl-L-serine (1-18:2, 2-18:2) + H+ => phosphatidylethanolamine (1-18:2, 2-18:2) + CO2  (mitochondrial membrane)
   Genes: RHTO_07994

946. phosphatidyl-L-serine (1-18:2, 2-18:2) transport, ER membrane-Golgi membrane (t_1284)
   phosphatidyl-L-serine (1-18:2, 2-18:2) [endoplasmic reticulum membrane] <=> phosphatidyl-L-serine (1-18:2, 2-18:2) [Golgi membrane]

947. PS decarboxylase (1-18:2, 2-18:2), Golgi membrane (t_0375)
   phosphatidyl-L-serine (1-18:2, 2-18:2) + H+ => phosphatidylethanolamine (1-18:2, 2-18:2) + CO2  (Golgi membrane)
   Genes: RHTO_01587 or RHTO_03399 or RHTO_07534

948. phosphatidyl-L-serine (1-18:2, 2-18:2) transport, ER membrane-vacuolar membrane (t_1320)
   phosphatidyl-L-serine (1-18:2, 2-18:2) [endoplasmic reticulum membrane] <=> phosphatidyl-L-serine (1-18:2, 2-18:2) [vacuolar membrane]

949. PS decarboxylase (1-18:2, 2-18:2), vacuolar membrane (t_0384)
   phosphatidyl-L-serine (1-18:2, 2-18:2) + H+ => phosphatidylethanolamine (1-18:2, 2-18:2) + CO2  (vacuolar membrane)
   Genes: RHTO_01587 or RHTO_03399 or RHTO_07534

950. phosphatidyl-L-serine (1-18:2, 2-18:2) transport, ER membrane-cell envelope (t_1374)
   phosphatidyl-L-serine (1-18:2, 2-18:2) [endoplasmic reticulum membrane] <=> phosphatidyl-L-serine (1-18:2, 2-18:2) [cell envelope]

951. PS phospholipase B (1-18:2, 2-18:2), cell envelope (t_0831)
   phosphatidyl-L-serine (1-18:2, 2-18:2) + H2O => linoleate + 1-acylglycerophosphoserine (18:2) + H+  (cell envelope)
   Genes: RHTO_04785

952. phosphatidyl-L-serine (1-18:2, 2-18:2) SLIME rxn (t_1456)
   phosphatidyl-L-serine (1-18:2, 2-18:2) [endoplasmic reticulum membrane] => 0.56088 C18:2 chain [cytoplasm] + 0.784 phosphatidyl-L-serine backbone [endoplasmic reticulum membrane]

953. PS synthase (1-18:3, 2-18:2), ER membrane (t_0349)
   CDP-diacylglycerol (1-18:3, 2-18:2) + L-serine => phosphatidyl-L-serine (1-18:3, 2-18:2) + H+ + CMP  (endoplasmic reticulum membrane)
   Genes: RHTO_00574

954. phosphatidyl-L-serine (1-18:3, 2-18:2) transport, ER membrane-mitochondrial membrane (t_1231)
   phosphatidyl-L-serine (1-18:3, 2-18:2) [endoplasmic reticulum membrane] <=> phosphatidyl-L-serine (1-18:3, 2-18:2) [mitochondrial membrane]

955. PS decarboxylase (1-18:3, 2-18:2), mitochondrial membrane (t_0367)
   phosphatidyl-L-serine (1-18:3, 2-18:2) + H+ => phosphatidylethanolamine (1-18:3, 2-18:2) + CO2  (mitochondrial membrane)
   Genes: RHTO_07994

956. phosphatidyl-L-serine (1-18:3, 2-18:2) transport, ER membrane-Golgi membrane (t_1285)
   phosphatidyl-L-serine (1-18:3, 2-18:2) [endoplasmic reticulum membrane] <=> phosphatidyl-L-serine (1-18:3, 2-18:2) [Golgi membrane]

957. PS decarboxylase (1-18:3, 2-18:2), Golgi membrane (t_0376)
   phosphatidyl-L-serine (1-18:3, 2-18:2) + H+ => phosphatidylethanolamine (1-18:3, 2-18:2) + CO2  (Golgi membrane)
   Genes: RHTO_01587 or RHTO_03399 or RHTO_07534

958. phosphatidyl-L-serine (1-18:3, 2-18:2) transport, ER membrane-vacuolar membrane (t_1321)
   phosphatidyl-L-serine (1-18:3, 2-18:2) [endoplasmic reticulum membrane] <=> phosphatidyl-L-serine (1-18:3, 2-18:2) [vacuolar membrane]

959. PS decarboxylase (1-18:3, 2-18:2), vacuolar membrane (t_0385)
   phosphatidyl-L-serine (1-18:3, 2-18:2) + H+ => phosphatidylethanolamine (1-18:3, 2-18:2) + CO2  (vacuolar membrane)
   Genes: RHTO_01587 or RHTO_03399 or RHTO_07534

960. phosphatidyl-L-serine (1-18:3, 2-18:2) transport, ER membrane-cell envelope (t_1375)
   phosphatidyl-L-serine (1-18:3, 2-18:2) [endoplasmic reticulum membrane] <=> phosphatidyl-L-serine (1-18:3, 2-18:2) [cell envelope]

961. PS phospholipase B (1-18:3, 2-18:2), cell envelope (t_0832)
   phosphatidyl-L-serine (1-18:3, 2-18:2) + H2O => linoleate + 1-acylglycerophosphoserine (18:3) + H+  (cell envelope)
   Genes: RHTO_04785

962. phosphatidyl-L-serine (1-18:3, 2-18:2) SLIME rxn (t_1458)
   phosphatidyl-L-serine (1-18:3, 2-18:2) [endoplasmic reticulum membrane] => 0.28044 C18:2 chain [cytoplasm] + 0.27843 C18:3 chain [cytoplasm] + 0.78199 phosphatidyl-L-serine backbone [endoplasmic reticulum membrane]

963. PS synthase (1-16:0, 2-18:3), ER membrane (t_0350)
   CDP-diacylglycerol (1-16:0, 2-18:3) + L-serine => phosphatidyl-L-serine (1-16:0, 2-18:3) + H+ + CMP  (endoplasmic reticulum membrane)
   Genes: RHTO_00574

964. phosphatidyl-L-serine (1-16:0, 2-18:3) transport, ER membrane-mitochondrial membrane (t_1232)
   phosphatidyl-L-serine (1-16:0, 2-18:3) [endoplasmic reticulum membrane] <=> phosphatidyl-L-serine (1-16:0, 2-18:3) [mitochondrial membrane]

965. PS decarboxylase (1-16:0, 2-18:3), mitochondrial membrane (t_0368)
   phosphatidyl-L-serine (1-16:0, 2-18:3) + H+ => phosphatidylethanolamine (1-16:0, 2-18:3) + CO2  (mitochondrial membrane)
   Genes: RHTO_07994

966. phosphatidyl-L-serine (1-16:0, 2-18:3) transport, ER membrane-Golgi membrane (t_1286)
   phosphatidyl-L-serine (1-16:0, 2-18:3) [endoplasmic reticulum membrane] <=> phosphatidyl-L-serine (1-16:0, 2-18:3) [Golgi membrane]

967. PS decarboxylase (1-16:0, 2-18:3), Golgi membrane (t_0377)
   phosphatidyl-L-serine (1-16:0, 2-18:3) + H+ => phosphatidylethanolamine (1-16:0, 2-18:3) + CO2  (Golgi membrane)
   Genes: RHTO_01587 or RHTO_03399 or RHTO_07534

968. phosphatidyl-L-serine (1-16:0, 2-18:3) transport, ER membrane-vacuolar membrane (t_1322)
   phosphatidyl-L-serine (1-16:0, 2-18:3) [endoplasmic reticulum membrane] <=> phosphatidyl-L-serine (1-16:0, 2-18:3) [vacuolar membrane]

969. PS decarboxylase (1-16:0, 2-18:3), vacuolar membrane (t_0386)
   phosphatidyl-L-serine (1-16:0, 2-18:3) + H+ => phosphatidylethanolamine (1-16:0, 2-18:3) + CO2  (vacuolar membrane)
   Genes: RHTO_01587 or RHTO_03399 or RHTO_07534

970. phosphatidyl-L-serine (1-16:0, 2-18:3) transport, ER membrane-cell envelope (t_1376)
   phosphatidyl-L-serine (1-16:0, 2-18:3) [endoplasmic reticulum membrane] <=> phosphatidyl-L-serine (1-16:0, 2-18:3) [cell envelope]

971. PS phospholipase B (1-16:0, 2-18:3), cell envelope (t_0833)
   phosphatidyl-L-serine (1-16:0, 2-18:3) + H2O => linolenate + H+ + 1-acylglycerophosphoserine (16:0)  (cell envelope)
   Genes: RHTO_04785

972. phosphatidyl-L-serine (1-16:0, 2-18:3) SLIME rxn (t_1452)
   phosphatidyl-L-serine (1-16:0, 2-18:3) [endoplasmic reticulum membrane] => 0.27843 C18:3 chain [cytoplasm] + 0.75797 phosphatidyl-L-serine backbone [endoplasmic reticulum membrane] + 0.25642 C16:0 chain [cytoplasm]